DDX11-AS1 (Homo sapiens): relations recorded in Comparative Toxicogenomics Database

DDX11-AS1 is affected by aristolochic acid A [PMID 33212167]; benzo[a]pyrene [PMID 32234424]; leflunomide [PMID 28988120]; propofol [PMID 35238236].